Possible Homo sapiens genes, matched automatically to the figure's text: CBLC, FYN, CD247, LCK, CD4, RHOA, PTPRC, LCP2, ITK, LAT, GRB2, CRB2, FOS, IKBKB, CD40LG, ICOS, CD28

Caption: Signaling changes in the T-Cell receptor signaling pathway of human bone marrow hematopoietic stem cells. Red nodes label activated circuits with respect to initial state of each comparison and blue nodes label deactivations. Solid lines indicate activations and dashed lines indicate inhibitions.
Paper: Understanding disease mechanisms with models of signaling pathway activities. Patricia Sebastian-Leon, et al. BMC Syst Biol. 2014;8:121. PMC4213475, F4
Pathway figure: Signaling changes in the T-Cell receptor signaling pathway of human bone marrow hematopoietic stem cells
